Curated chemical-gene interactions, Comparative Toxicogenomics Database (part 4 of 7)
Organism: Mus musculus

- [the compound co-treated with Cholesterol, Dietary co-treated with Dietary Sucrose co-treated with Fructose co-treated with Glucose] results in decreased expression of IGKV1-135 mRNA (PMID 37567420)
- [the compound co-treated with Cholesterol, Dietary co-treated with Dietary Sucrose co-treated with Fructose co-treated with Glucose co-treated with Glyphosate] results in increased expression of IGKV14-100 mRNA (PMID 37567420)
- [the compound co-treated with Cholesterol, Dietary co-treated with Dietary Sucrose co-treated with Fructose co-treated with Glucose] results in decreased expression of IGKV14-100 mRNA (PMID 37567420)
- [the compound co-treated with Cholesterol, Dietary co-treated with Dietary Sucrose co-treated with Fructose co-treated with Glucose co-treated with 2,4-Dichlorophenoxyacetic Acid] results in increased expression of IGKV15-103 mRNA (PMID 37567420)
- [the compound co-treated with Cholesterol, Dietary co-treated with Dietary Sucrose co-treated with Fructose co-treated with Glucose co-treated with 2,4-Dichlorophenoxyacetic Acid] results in increased expression of IGKV1-88 mRNA (PMID 37567420)
- [the compound co-treated with Cholesterol, Dietary co-treated with Dietary Sucrose co-treated with Fructose co-treated with Glucose] results in increased expression of IGKV2-112 mRNA (PMID 37567420)
- [the compound co-treated with Cholesterol, Dietary co-treated with Dietary Sucrose co-treated with Fructose co-treated with Glucose] results in decreased expression of IGKV3-12 mRNA (PMID 37567420)
- [the compound co-treated with Cholesterol, Dietary co-treated with Dietary Sucrose co-treated with Fructose co-treated with Glucose co-treated with Herbicides] results in increased expression of IGKV3-5 mRNA (PMID 37567420)
- [the compound co-treated with Cholesterol, Dietary co-treated with Dietary Sucrose co-treated with Fructose co-treated with Glucose co-treated with Glyphosate] results in increased expression of IGKV3-7 mRNA (PMID 37567420)
- [the compound co-treated with Cholesterol, Dietary co-treated with Dietary Sucrose co-treated with Fructose co-treated with Glucose] results in decreased expression of IGKV4-53 mRNA (PMID 37567420)
- [the compound co-treated with Cholesterol, Dietary co-treated with Dietary Sucrose co-treated with Fructose co-treated with Glucose co-treated with Glyphosate] results in decreased expression of IGKV4-55 mRNA (PMID 37567420)
- [the compound co-treated with Cholesterol, Dietary co-treated with Dietary Sucrose co-treated with Fructose co-treated with Glucose co-treated with Glyphosate] results in increased expression of IGKV4-57 mRNA (PMID 37567420)
- [the compound co-treated with Cholesterol, Dietary co-treated with Dietary Sucrose co-treated with Fructose co-treated with Glucose co-treated with Glyphosate] results in increased expression of IGKV4-61 mRNA (PMID 37567420)
- [the compound co-treated with Cholesterol, Dietary co-treated with Dietary Sucrose co-treated with Fructose co-treated with Glucose] results in decreased expression of IGKV4-61 mRNA (PMID 37567420)
- [the compound co-treated with Cholesterol, Dietary co-treated with Dietary Sucrose co-treated with Fructose co-treated with Glucose co-treated with Herbicides] results in increased expression of IGKV4-63 mRNA (PMID 37567420)
- [the compound co-treated with Cholesterol, Dietary co-treated with Dietary Sucrose co-treated with Fructose co-treated with Glucose co-treated with Herbicides] results in increased expression of IGKV4-70 mRNA (PMID 37567420)
- [the compound co-treated with Cholesterol, Dietary co-treated with Dietary Sucrose co-treated with Fructose co-treated with Glucose] results in decreased expression of IGKV4-70 mRNA (PMID 37567420)
- [the compound co-treated with Cholesterol, Dietary co-treated with Dietary Sucrose co-treated with Fructose co-treated with Glucose co-treated with 2,4-Dichlorophenoxyacetic Acid] results in increased expression of IGKV4-86 mRNA (PMID 37567420)
- [the compound co-treated with Cholesterol, Dietary co-treated with Dietary Sucrose co-treated with Fructose co-treated with Glucose] results in decreased expression of IGKV4-90 mRNA (PMID 37567420)
- [the compound co-treated with Cholesterol, Dietary co-treated with Dietary Sucrose co-treated with Fructose co-treated with Glucose co-treated with 2,4-Dichlorophenoxyacetic Acid] results in increased expression of IGKV5-45 mRNA (PMID 37567420)
- [the compound co-treated with Cholesterol, Dietary co-treated with Dietary Sucrose co-treated with Fructose co-treated with Glucose] results in decreased expression of IGKV6-23 mRNA (PMID 37567420)
- [the compound co-treated with Cholesterol, Dietary co-treated with Dietary Sucrose co-treated with Fructose co-treated with Glucose] results in decreased expression of IGKV6-25 mRNA (PMID 37567420)
- [the compound co-treated with Cholesterol, Dietary co-treated with Dietary Sucrose co-treated with Fructose co-treated with Glucose co-treated with 2,4-Dichlorophenoxyacetic Acid] results in increased expression of IGKV6-32 mRNA (PMID 37567420)
- [the compound co-treated with Cholesterol, Dietary co-treated with Dietary Sucrose co-treated with Fructose co-treated with Glucose co-treated with 2,4-Dichlorophenoxyacetic Acid] results in increased expression of IGKV8-24 mRNA (PMID 37567420)
- [the compound co-treated with Cholesterol, Dietary co-treated with Dietary Sucrose co-treated with Fructose co-treated with Glucose co-treated with Herbicides] results in increased expression of IGLC2 mRNA (PMID 37567420)
- [the compound co-treated with Cholesterol, Dietary co-treated with Dietary Sucrose co-treated with Fructose co-treated with Glucose co-treated with Herbicides] results in increased expression of IGLV1 mRNA (PMID 37567420)
- [the compound co-treated with Cholesterol, Dietary co-treated with Dietary Sucrose co-treated with Fructose co-treated with Glucose] results in increased expression of IGLV2 mRNA (PMID 37567420)
- [the compound co-treated with Cholesterol, Dietary co-treated with Dietary Sucrose co-treated with Fructose co-treated with Glucose co-treated with Glyphosate] results in increased expression of IGTP mRNA (PMID 37567420)
- [the compound co-treated with Cholesterol, Dietary co-treated with Dietary Sucrose co-treated with Fructose co-treated with Glucose co-treated with 2,4-Dichlorophenoxyacetic Acid] results in increased expression of IIGP1 mRNA (PMID 37567420)
- [the compound co-treated with Cholesterol, Dietary co-treated with Dietary Sucrose co-treated with Fructose co-treated with Glucose co-treated with 2,4-Dichlorophenoxyacetic Acid] results in increased expression of IL12B mRNA (PMID 37567420)
- [the compound co-treated with Cholesterol, Dietary co-treated with Dietary Sucrose co-treated with Fructose co-treated with Glucose] results in decreased expression of IL12RB2 mRNA (PMID 37567420)
- [the compound co-treated with Cholesterol, Dietary co-treated with Dietary Sucrose co-treated with Fructose co-treated with Glucose co-treated with Glyphosate] results in increased expression of IL18RAP mRNA (PMID 37567420)
- [the compound co-treated with Cholesterol, Dietary co-treated with Dietary Sucrose co-treated with Fructose co-treated with Glucose] results in decreased expression of IL18RAP mRNA (PMID 37567420)
- [the compound co-treated with Ethanol co-treated with High Fructose Corn Syrup] results in increased expression of IL1B protein (PMID 37023972)
- m-trifluoromethyl-diphenyl diselenide inhibits the reaction [[Ethanol co-treated with High Fructose Corn Syrup co-treated with the compound] results in increased expression of IL1B protein] (PMID 37054933)
- m-trifluoromethyl-diphenyl diselenide inhibits the reaction [[the compound co-treated with Ethanol co-treated with High Fructose Corn Syrup] results in increased expression of IL1B protein] (PMID 37023972)
- [the compound co-treated with Cholesterol, Dietary co-treated with Dietary Sucrose co-treated with Fructose co-treated with Glucose] results in increased expression of IL1RN mRNA (PMID 37567420)
- [the compound co-treated with Cholesterol, Dietary co-treated with Dietary Sucrose co-treated with Fructose co-treated with Glucose co-treated with Glyphosate] results in increased expression of IL27 mRNA (PMID 37567420)
- [the compound co-treated with Cholesterol, Dietary co-treated with Dietary Sucrose co-treated with Fructose co-treated with Glucose] results in decreased expression of IL31RA mRNA (PMID 37567420)
- [the compound co-treated with Cholesterol, Dietary co-treated with Dietary Sucrose co-treated with Fructose co-treated with Glucose] results in increased expression of IP6K3 mRNA (PMID 37567420)
- [the compound co-treated with Cholesterol, Dietary co-treated with Dietary Sucrose co-treated with Fructose co-treated with Glucose co-treated with Glyphosate] results in increased expression of IRF1 mRNA (PMID 37567420)
- [the compound co-treated with Cholesterol, Dietary co-treated with Dietary Sucrose co-treated with Fructose co-treated with Glucose co-treated with Glyphosate] results in increased expression of IRF7 mRNA (PMID 37567420)
- [the compound co-treated with Cholesterol, Dietary co-treated with Dietary Sucrose co-treated with Fructose co-treated with Glucose co-treated with Glyphosate] results in increased expression of IRGM1 mRNA (PMID 37567420)
- [the compound co-treated with Cholesterol, Dietary co-treated with Dietary Sucrose co-treated with Fructose co-treated with Glucose co-treated with Glyphosate] results in increased expression of IRGM2 mRNA (PMID 37567420)
- [the compound co-treated with Ethanol co-treated with High Fructose Corn Syrup] results in decreased phosphorylation of IRS1 protein (PMID 37023972)
- m-trifluoromethyl-diphenyl diselenide inhibits the reaction [[the compound co-treated with Ethanol co-treated with High Fructose Corn Syrup] results in decreased phosphorylation of IRS1 protein] (PMID 37023972)
- [the compound co-treated with Cholesterol, Dietary co-treated with Dietary Sucrose co-treated with Fructose co-treated with Glucose co-treated with 2,4-Dichlorophenoxyacetic Acid] results in decreased expression of ISLR2 mRNA (PMID 37567420)
- [the compound co-treated with Cholesterol, Dietary co-treated with Dietary Sucrose co-treated with Fructose co-treated with Glucose co-treated with 2,4-Dichlorophenoxyacetic Acid] results in increased expression of ISM2 mRNA (PMID 37567420)
- [the compound co-treated with Cholesterol, Dietary co-treated with Dietary Sucrose co-treated with Fructose co-treated with Glucose] results in decreased expression of ISM2 mRNA (PMID 37567420)
- [the compound co-treated with Cholesterol, Dietary co-treated with Dietary Sucrose co-treated with Fructose co-treated with Glucose] results in decreased expression of ITIH2 mRNA (PMID 37567420)
- [the compound co-treated with Cholesterol, Dietary co-treated with Dietary Sucrose co-treated with Fructose co-treated with Glucose] results in decreased expression of IZUMO1 mRNA (PMID 37567420)
- [the compound co-treated with Cholesterol, Dietary co-treated with Dietary Sucrose co-treated with Fructose co-treated with Glucose] results in decreased expression of KCNG1 mRNA (PMID 37567420)
- [the compound co-treated with Cholesterol, Dietary co-treated with Dietary Sucrose co-treated with Fructose co-treated with Glucose co-treated with Herbicides] results in decreased expression of KCNG3 mRNA (PMID 37567420)
- [the compound co-treated with Cholesterol, Dietary co-treated with Dietary Sucrose co-treated with Fructose co-treated with Glucose co-treated with Herbicides] results in increased expression of KCNH1 mRNA (PMID 37567420)
- [the compound co-treated with Cholesterol, Dietary co-treated with Dietary Sucrose co-treated with Fructose co-treated with Glucose] results in decreased expression of KCNH1 mRNA (PMID 37567420)
- [the compound co-treated with Cholesterol, Dietary co-treated with Dietary Sucrose co-treated with Fructose co-treated with Glucose] results in increased expression of KCNH6 mRNA (PMID 37567420)
- [the compound co-treated with Cholesterol, Dietary co-treated with Dietary Sucrose co-treated with Fructose co-treated with Glucose co-treated with 2,4-Dichlorophenoxyacetic Acid] results in increased expression of KCNIP2 mRNA (PMID 37567420)
- [the compound co-treated with Cholesterol, Dietary co-treated with Dietary Sucrose co-treated with Fructose co-treated with Glucose co-treated with 2,4-Dichlorophenoxyacetic Acid] results in decreased expression of KCNMA1 mRNA (PMID 37567420)
- [the compound co-treated with Cholesterol, Dietary co-treated with Dietary Sucrose co-treated with Fructose co-treated with Glucose] results in decreased expression of KCNMB3 mRNA (PMID 37567420)
- [the compound co-treated with Cholesterol, Dietary co-treated with Dietary Sucrose co-treated with Fructose co-treated with Glucose co-treated with Glyphosate] results in decreased expression of KCTD8 mRNA (PMID 37567420)
- [the compound co-treated with Cholesterol, Dietary co-treated with Dietary Sucrose co-treated with Fructose co-treated with Glucose co-treated with Herbicides] results in increased expression of KIF19B mRNA (PMID 37567420)
- [the compound co-treated with Cholesterol, Dietary co-treated with Dietary Sucrose co-treated with Fructose co-treated with Glucose] results in decreased expression of KIF20B mRNA (PMID 37567420)
- [the compound co-treated with Cholesterol, Dietary co-treated with Dietary Sucrose co-treated with Fructose co-treated with Glucose co-treated with Glyphosate] results in decreased expression of KIF27 mRNA (PMID 37567420)
- [the compound co-treated with Cholesterol, Dietary co-treated with Dietary Sucrose co-treated with Fructose co-treated with Glucose co-treated with Glyphosate] results in increased expression of KIF4 mRNA (PMID 37567420)
- [the compound co-treated with Cholesterol, Dietary co-treated with Dietary Sucrose co-treated with Fructose co-treated with Glucose co-treated with Glyphosate] results in increased expression of KLK1B4 mRNA (PMID 37567420)
- [the compound co-treated with Cholesterol, Dietary co-treated with Dietary Sucrose co-treated with Fructose co-treated with Glucose] results in increased expression of KLRD1 mRNA (PMID 37567420)
- [the compound co-treated with Cholesterol, Dietary co-treated with Dietary Sucrose co-treated with Fructose co-treated with Glucose co-treated with Glyphosate] results in increased expression of KLRG1 mRNA (PMID 37567420)
- [the compound co-treated with Cholesterol, Dietary co-treated with Dietary Sucrose co-treated with Fructose co-treated with Glucose co-treated with Glyphosate] results in increased expression of KNL1 mRNA (PMID 37567420)
- [the compound co-treated with Cholesterol, Dietary co-treated with Dietary Sucrose co-treated with Fructose co-treated with Glucose co-treated with Glyphosate] results in decreased expression of KRT17 mRNA (PMID 37567420)
- [the compound co-treated with Cholesterol, Dietary co-treated with Dietary Sucrose co-treated with Fructose co-treated with Glucose] results in increased expression of KRT17 mRNA (PMID 37567420)
- [the compound co-treated with Cholesterol, Dietary co-treated with Dietary Sucrose co-treated with Fructose co-treated with Glucose co-treated with 2,4-Dichlorophenoxyacetic Acid] results in decreased expression of KRT20 mRNA (PMID 37567420)
- [the compound co-treated with Cholesterol, Dietary co-treated with Dietary Sucrose co-treated with Fructose co-treated with Glucose] results in increased expression of KRT20 mRNA (PMID 37567420)
- [the compound co-treated with Cholesterol, Dietary co-treated with Dietary Sucrose co-treated with Fructose co-treated with Glucose] results in increased expression of KRT5 mRNA (PMID 37567420)
- [the compound co-treated with Cholesterol, Dietary co-treated with Dietary Sucrose co-treated with Fructose co-treated with Glucose] results in increased expression of KYNU mRNA (PMID 37567420)
- [the compound co-treated with Cholesterol, Dietary co-treated with Dietary Sucrose co-treated with Fructose co-treated with Glucose co-treated with 2,4-Dichlorophenoxyacetic Acid] results in increased expression of LAX1 mRNA (PMID 37567420)
- [the compound co-treated with Cholesterol, Dietary co-treated with Dietary Sucrose co-treated with Fructose co-treated with Glucose co-treated with 2,4-Dichlorophenoxyacetic Acid] results in decreased expression of LCA5L mRNA (PMID 37567420)
- [the compound co-treated with Cholesterol, Dietary co-treated with Dietary Sucrose co-treated with Fructose co-treated with Glucose] results in increased expression of LCN2 mRNA (PMID 37567420)
- [the compound co-treated with Cholesterol, Dietary co-treated with Dietary Sucrose co-treated with Fructose co-treated with Glucose] results in increased expression of LEP mRNA (PMID 37567420)
- [the compound co-treated with Ethanol co-treated with High Fructose Corn Syrup] results in decreased expression of LEPR protein (PMID 37023972)
- m-trifluoromethyl-diphenyl diselenide inhibits the reaction [[the compound co-treated with Ethanol co-treated with High Fructose Corn Syrup] results in decreased expression of LEPR protein] (PMID 37023972)
- [the compound co-treated with Cholesterol, Dietary co-treated with Dietary Sucrose co-treated with Fructose co-treated with Glucose co-treated with Glyphosate] results in increased expression of LGALS3BP mRNA (PMID 37567420)
- [the compound co-treated with Cholesterol, Dietary co-treated with Dietary Sucrose co-treated with Fructose co-treated with Glucose co-treated with 2,4-Dichlorophenoxyacetic Acid] results in decreased expression of LIN7B mRNA (PMID 37567420)
- [the compound co-treated with Cholesterol, Dietary co-treated with Dietary Sucrose co-treated with Fructose co-treated with Glucose] results in decreased expression of LIPO2 mRNA (PMID 37567420)
- [the compound co-treated with Cholesterol, Dietary co-treated with Dietary Sucrose co-treated with Fructose co-treated with Glucose co-treated with 2,4-Dichlorophenoxyacetic Acid] results in decreased expression of LLCFC1 mRNA (PMID 37567420)
- [the compound co-treated with Cholesterol, Dietary co-treated with Dietary Sucrose co-treated with Fructose co-treated with Glucose] results in increased expression of LLCFC1 mRNA (PMID 37567420)
- [the compound co-treated with Cholesterol, Dietary co-treated with Dietary Sucrose co-treated with Fructose co-treated with Glucose co-treated with Herbicides] results in decreased expression of LMOD3 mRNA (PMID 37567420)
- [the compound co-treated with Cholesterol, Dietary co-treated with Dietary Sucrose co-treated with Fructose co-treated with Glucose] results in decreased expression of LPL mRNA (PMID 37567420)
- [the compound co-treated with Cholesterol, Dietary co-treated with Dietary Sucrose co-treated with Fructose co-treated with Glucose co-treated with 2,4-Dichlorophenoxyacetic Acid] results in decreased expression of LRCH4 mRNA (PMID 37567420)
- [the compound co-treated with Cholesterol, Dietary co-treated with Dietary Sucrose co-treated with Fructose co-treated with Glucose] results in increased expression of LRRC26 mRNA (PMID 37567420)
- [the compound co-treated with Cholesterol, Dietary co-treated with Dietary Sucrose co-treated with Fructose co-treated with Glucose] results in increased expression of LRRC3B mRNA (PMID 37567420)
- [the compound co-treated with Cholesterol, Dietary co-treated with Dietary Sucrose co-treated with Fructose co-treated with Glucose] results in increased expression of LRRN2 mRNA (PMID 37567420)
- [the compound co-treated with Cholesterol, Dietary co-treated with Dietary Sucrose co-treated with Fructose co-treated with Glucose co-treated with 2,4-Dichlorophenoxyacetic Acid] results in decreased expression of LRRTM1 mRNA (PMID 37567420)
- [the compound co-treated with Cholesterol, Dietary co-treated with Dietary Sucrose co-treated with Fructose co-treated with Glucose co-treated with Glyphosate] results in increased expression of LST1 mRNA (PMID 37567420)
- [the compound co-treated with Cholesterol, Dietary co-treated with Dietary Sucrose co-treated with Fructose co-treated with Glucose] results in decreased expression of LY6F mRNA (PMID 37567420)
- [the compound co-treated with Cholesterol, Dietary co-treated with Dietary Sucrose co-treated with Fructose co-treated with Glucose] results in increased expression of MALL mRNA (PMID 37567420)
- [the compound co-treated with Cholesterol, Dietary co-treated with Dietary Sucrose co-treated with Fructose co-treated with Glucose co-treated with 2,4-Dichlorophenoxyacetic Acid] results in decreased expression of MAOB mRNA (PMID 37567420)
- [the compound co-treated with Cholesterol, Dietary co-treated with Dietary Sucrose co-treated with Fructose co-treated with Glucose] results in increased expression of MAOB mRNA (PMID 37567420)
- [the compound co-treated with Cholesterol, Dietary co-treated with Dietary Sucrose co-treated with Fructose co-treated with Glucose co-treated with Glyphosate] results in decreased expression of MATR3-PS2 mRNA (PMID 37567420)
- [the compound co-treated with Cholesterol, Dietary co-treated with Dietary Sucrose co-treated with Fructose co-treated with Glucose] results in increased expression of MCUB mRNA (PMID 37567420)
- [the compound co-treated with Cholesterol, Dietary co-treated with Dietary Sucrose co-treated with Fructose co-treated with Glucose] results in increased expression of MEIG1 mRNA (PMID 37567420)
- [the compound co-treated with Cholesterol, Dietary co-treated with Dietary Sucrose co-treated with Fructose co-treated with Glucose] results in increased expression of MEIOB mRNA (PMID 37567420)
- [the compound co-treated with Cholesterol, Dietary co-treated with Dietary Sucrose co-treated with Fructose co-treated with Glucose] results in increased expression of MESP2 mRNA (PMID 37567420)
- [the compound co-treated with Cholesterol, Dietary co-treated with Dietary Sucrose co-treated with Fructose co-treated with Glucose co-treated with Glyphosate] results in increased expression of MFAP4 mRNA (PMID 37567420)
- [the compound co-treated with Cholesterol, Dietary co-treated with Dietary Sucrose co-treated with Fructose co-treated with Glucose] results in increased expression of MFAP5 mRNA (PMID 37567420)
- [the compound co-treated with Cholesterol, Dietary co-treated with Dietary Sucrose co-treated with Fructose co-treated with Glucose] results in decreased expression of MFSD2A mRNA (PMID 37567420)
- [the compound co-treated with Cholesterol, Dietary co-treated with Dietary Sucrose co-treated with Fructose co-treated with Glucose] results in decreased expression of MIAT mRNA (PMID 37567420)
- [the compound co-treated with Cholesterol, Dietary co-treated with Dietary Sucrose co-treated with Fructose co-treated with Glucose co-treated with Glyphosate] results in decreased expression of MID1-PS1 mRNA (PMID 37567420)
- [the compound co-treated with Cholesterol, Dietary co-treated with Dietary Sucrose co-treated with Fructose co-treated with Glucose] results in increased expression of MID1-PS1 mRNA (PMID 37567420)
- [the compound co-treated with Cholesterol, Dietary co-treated with Dietary Sucrose co-treated with Fructose co-treated with Glucose] results in increased expression of MIR124-2HG mRNA (PMID 37567420)
- [the compound co-treated with Cholesterol, Dietary co-treated with Dietary Sucrose co-treated with Fructose co-treated with Glucose co-treated with Glyphosate] results in increased expression of MIR1945 mRNA (PMID 37567420)
- [the compound co-treated with Cholesterol, Dietary co-treated with Dietary Sucrose co-treated with Fructose co-treated with Glucose] results in decreased expression of MIR6362 mRNA (PMID 37567420)
- [the compound co-treated with Cholesterol, Dietary co-treated with Dietary Sucrose co-treated with Fructose co-treated with Glucose co-treated with 2,4-Dichlorophenoxyacetic Acid] results in decreased expression of MIR6407 mRNA (PMID 37567420)
- [the compound co-treated with Cholesterol, Dietary co-treated with Dietary Sucrose co-treated with Fructose co-treated with Glucose co-treated with Herbicides] results in decreased expression of MIR7016 mRNA (PMID 37567420)
- [the compound co-treated with Cholesterol, Dietary co-treated with Dietary Sucrose co-treated with Fructose co-treated with Glucose co-treated with 2,4-Dichlorophenoxyacetic Acid] results in decreased expression of MIR7085 mRNA (PMID 37567420)
- [the compound co-treated with Cholesterol, Dietary co-treated with Dietary Sucrose co-treated with Fructose co-treated with Glucose co-treated with 2,4-Dichlorophenoxyacetic Acid] results in decreased expression of MIR7659 mRNA (PMID 37567420)
- [the compound co-treated with Cholesterol, Dietary co-treated with Dietary Sucrose co-treated with Fructose co-treated with Glucose] results in decreased expression of MIR8120 mRNA (PMID 37567420)
- [the compound co-treated with Cholesterol, Dietary co-treated with Dietary Sucrose co-treated with Fructose co-treated with Glucose] results in increased expression of MIR99A mRNA (PMID 37567420)
- [the compound co-treated with Cholesterol, Dietary co-treated with Dietary Sucrose co-treated with Fructose co-treated with Glucose co-treated with Glyphosate] results in increased expression of MKI67 mRNA (PMID 37567420)
- Atrazine promotes the reaction [[the compound co-treated with Cholesterol co-treated with Sucrose] results in increased expression of MLXIPL mRNA] (PMID 24440342)
- [the compound co-treated with Cholesterol co-treated with Sucrose] results in increased expression of MLXIPL mRNA (PMID 24440342)
- [the compound co-treated with Cholesterol, Dietary co-treated with Dietary Sucrose co-treated with Fructose co-treated with Glucose] results in increased expression of MMP12 mRNA (PMID 37567420)
- [the compound co-treated with Cholesterol, Dietary co-treated with Dietary Sucrose co-treated with Fructose co-treated with Glucose] results in increased expression of MMP19 mRNA (PMID 37567420)
- [the compound co-treated with Cholesterol, Dietary co-treated with Dietary Sucrose co-treated with Fructose co-treated with Glucose co-treated with Glyphosate] results in increased expression of MMP25 mRNA (PMID 37567420)
- [the compound co-treated with Cholesterol, Dietary co-treated with Dietary Sucrose co-treated with Fructose co-treated with Glucose] results in increased expression of MMP7 mRNA (PMID 37567420)
- [the compound co-treated with Cholesterol, Dietary co-treated with Dietary Sucrose co-treated with Fructose co-treated with Glucose] results in increased expression of MOGAT2 mRNA (PMID 37567420)
- [the compound co-treated with Cholesterol, Dietary co-treated with Dietary Sucrose co-treated with Fructose co-treated with Glucose] results in decreased expression of MPV17L mRNA (PMID 37567420)
- [the compound co-treated with Cholesterol, Dietary co-treated with Dietary Sucrose co-treated with Fructose co-treated with Glucose] results in increased expression of MRAP mRNA (PMID 37567420)
- [the compound co-treated with Cholesterol, Dietary co-treated with Dietary Sucrose co-treated with Fructose co-treated with Glucose co-treated with Herbicides] results in decreased expression of MRO mRNA (PMID 37567420)
- [the compound co-treated with Cholesterol, Dietary co-treated with Dietary Sucrose co-treated with Fructose co-treated with Glucose] results in decreased expression of MRO mRNA (PMID 37567420)
- [the compound co-treated with Cholesterol, Dietary co-treated with Dietary Sucrose co-treated with Fructose co-treated with Glucose co-treated with Glyphosate] results in decreased expression of MS4A1 mRNA (PMID 37567420)
- [the compound co-treated with Cholesterol, Dietary co-treated with Dietary Sucrose co-treated with Fructose co-treated with Glucose] results in increased expression of MS4A1 mRNA (PMID 37567420)
- [the compound co-treated with Cholesterol, Dietary co-treated with Dietary Sucrose co-treated with Fructose co-treated with Glucose co-treated with Glyphosate] results in increased expression of MS4A4D mRNA (PMID 37567420)
- [the compound co-treated with Cholesterol, Dietary co-treated with Dietary Sucrose co-treated with Fructose co-treated with Glucose co-treated with Glyphosate] results in increased expression of MS4A6C mRNA (PMID 37567420)
- [the compound co-treated with Cholesterol, Dietary co-treated with Dietary Sucrose co-treated with Fructose co-treated with Glucose] results in increased expression of MS4A6D mRNA (PMID 37567420)

Compound: lard (MeSH C029310)
